Maackiain biosynthesis

Organism: Oryza sativa
Source: Plant Reactome R-OSA-1119395

maackiain biosynthesis
A phytoalexin found mainly in leguminous plants. They are induced by biotic stresses.
Developed by Gramene.org

Parent pathway: Secondary metabolism

Steps in order:

Step 1. Isoflavone 3'-hydroxylase
formononetin + NADPH + O2 → calycosin + NADP+ + H2O
Takes place in: cytosol
Formononetin is converted to calycosin by enzymatic activity of an unknown gene product.
Leads to: step 2

Step 2. calycosin+NADPH+O2->pseudobaptigenin+NADP++H2O
calycosin + NADPH + O2 → pseudobaptigenin + NADP+ + H2O
Takes place in: cytosol
Leads to: step 3

Step 3. pseudobaptigenin+NADPH+O2->2'-hydroxypseudobaptigenin+NADP++H2O
pseudobaptigenin + NADPH + O2 → 2'-hydroxypseudobaptigenin + NADP+ + H2O
Takes place in: cytosol
Pseudobaptigenin is converted to 2'-hydroxypseudobaptigenin by enzymatic activity of an unknown gene product.
Leads to: step 4

Step 4. 2'-hydroxypseudobaptigenin+NADPH->(-)-sophorol+NADP+
2'-hydroxypseudobaptigenin + NADPH → (-)-sophorol + NADP+
Takes place in: cytosol
Catalyst: 2'-hydroxyisoflavone reductase, 2'-hydroxyisoflavone reductase activity (EC 1.3.1.45)
2'-hydroxypseudobaptigen is converted to (-)-sophorol by 2'-hydroxyisoflavone reductase, a set of four gene products.
Where:
  2'-hydroxyisoflavone reductase = any of nmrA-like family domain containing protein//oxidoreductase (LOC_OS01G13600.1), isoflavone reductase homolog IRL (LOC_OS01G13590.1), isoflavone reductase homolog IRL (LOC_OS01G01650.1) (Os01g0106300), isoflavone reductase (LOC_OS01G01660.1) (Os01g0106400)
Leads to: step 5

Step 5. (-)-sophorol+NADPH->(-)-maackiain+NADP++H2O
(-)-sophorol + NADPH → (-)-maackiain + NADP+ + H2O
Takes place in: cytosol
(-)-Sophorol is converted to maachiain by enzymatic activity of an unknown gene product.

Genes (4): LOC_OS01G13590.1, LOC_OS01G13600.1, Os01g0106300, Os01g0106400